VPS37B (Homo sapiens): relations recorded in Comparative Toxicogenomics Database
This database curates links between chemicals and genes. Its gene-to-gene pairs are inferred by rule, often only because both genes are linked to the same chemical, so the cited papers may not show a direct effect.

VPS37B has its state changed by ABCC1 [PMID 12018890, 23052202, 26598702]; AQP9 [PMID 15336539, 16968895, 19100828, 23563754, 25953102, 26598702]; CSF3 [PMID 22940758, 26598702]; SLC2A1 [PMID 17064664, 26598702].
VPS37B is affected by 2-methylcholine [PMID 21179406]; Aflatoxin B2 alpha [PMID 30157460]; Arsenic Trioxide [PMID 26598702]; CGP 52608 [PMID 28238834]; Copper [PMID 24690739]; N(alpha)-methyl-L-tryptophan [PMID 31054353]; Silver [PMID 26014281]; Zinc deficiency [PMID 18593933]; acrylamide [PMID 32763439]; aflatoxin B1 [PMID 19770486, 22100608]; aristolochic acid A [PMID 33212167]; benzo[a]pyrene [PMID 27901495]; bisphenol A [PMID 33391824]; cadmium atom [PMID 24376830]; cobalt dichloride [PMID 19376846]; copper(II) sulfate [PMID 19549813]; crocidolite asbestos [PMID 18687144]; cyclosporin A [PMID 20106945, 25562108]; disulfiram [PMID 24690739]; isobutanol [PMID 29432896]; ivermectin [PMID 32959892]; ozone [PMID 35430440]; paracetamol [PMID 21420995, 33387578]; perfluorohexanesulfonic acid [PMID 25812627]; perfluorononanoic acid [PMID 25812627].
VPS37B is affected by perfluorooctane-1-sulfonic acid [PMID 25812627]; perfluorooctanoic acid [PMID 25812627]; phenobarbital [PMID 19159669, 23091169]; sunitinib [PMID 31533062]; thimerosal [PMID 27188386]; valproic acid [PMID 25979313].
VPS37B is in a complex with RORA.